Chorismate biosynthesis in Teredinibacter turnerae (strain ATCC 39867 / T7901)

Class: Metabolic intermediate biosynthesis

Sub-pathway: chorismate from D-erythrose 4-phosphate and phosphoenolpyruvate
Step 2 of 7: 3-dehydroquinate synthase, gene aroB (TERTU_3579), UniProt C5BRJ7, EC 4.2.3.4
  7-phospho-2-dehydro-3-deoxy-D-arabino-heptonate = 3-dehydroquinate + phosphate [RHEA:21968]
  Cofactors: Co(2+), Zn(2+), NAD(+)
  Location: Cytoplasm
  Function: Catalyzes the conversion of 3-deoxy-D-arabino-heptulosonate 7-phosphate (DAHP) to dehydroquinate (DHQ).
  Evidence for the pathway: by sequence model
Step 3 of 7: 3-dehydroquinate dehydratase, gene aroQ (TERTU_3078), UniProt C5BP61, EC 4.2.1.10
  3-dehydroquinate = 3-dehydroshikimate + H2O [RHEA:21096]
  Function: Catalyzes a trans-dehydration via an enolate intermediate.
  Evidence for the pathway: by sequence model
Step 7 of 7: Chorismate synthase, gene aroC (TERTU_2507), UniProt C5BL71, EC 4.2.3.5
  5-O-(1-carboxyvinyl)-3-phosphoshikimate = chorismate + phosphate [RHEA:21020]
  Cofactors: FMNH2
  Function: Catalyzes the anti-1,4-elimination of the C-3 phosphate and the C-6 proR hydrogen from 5-enolpyruvylshikimate-3-phosphate (EPSP) to yield chorismate, which is the branch point compound that serves as the starting substrate for the three terminal pathways of aromatic amino acid biosynthesis. This reaction introduces a second double bond into the aromatic ring system.
  Evidence for the pathway: by sequence model
